Pathway figure: Ubiquitin/26S proteasome system (UPS)
Paper: The ubiquitin/26S proteasome system in plant–pathogen interactions: a never‐ending hide‐and‐seek game. ANNE‐SOPHIE DIELEN, et al. Mol Plant Pathol. 2010 Mar;11(2):293-308. PMC6640532, F1
Candidate Homo sapiens genes, from OCR of the figure and alias matching: RPN2, RBX1, SKP1

Caption: An overview of the ubiquitin/26S proteasome system (UPS). (A) The UPS pathway begins with the ATP‐dependent activation of ubiquitin by an E1 enzyme. Ubiquitin is then transferred to an E2 enzyme, and finally attached to the target protein via an E3 enzyme. Multiple cycles of ubiquitin conjugation lead to a polyubiquitinated substrate that is degraded by the 26S proteasome complex, releasing short peptides. (B) Types of E3 ubiquitin ligase enzymes. See text for details. (C) Structure of the 26S proteasome. The 20S core protease is composed of four heptameric rings, forming three cavities. The outer rings contain α subunits and the inner rings β subunits. Three of the β subunits (namely β1, β2 and β5) harbour a protease activity. One or two 19S regulatory particles can be attached to the outer rings. The 19S regulatory particle is composed of two complexes, the lid and the base. The base contains six proteasomal ATPases attached to the α rings of the 20S proteasome. The Rpn10 subunit can interact either with the lid or the base and stabilizes the complex. Adapted from .
